Reaction: 4-Hydroxy-2,2'-bipyrrole-5-methanol (MNXM1368218) + NADP(+) (MNXM5) = 4-Hydroxy-2,2'-bipyrrole-5-carbaldehyde (MNXM147386) + H(+) (MNXM1) + NADPH (MNXM738702)
Mass and charge balanced.
Compounds:
- 4-Hydroxy-2,2'-bipyrrole-5-methanol (MNXM1368218; keggC:C21568), C9H10N2O2, charge 0, SMILES OCC1=C(O)C=C(C2=CC=CN2)N1
- NADP(+) (MNXM5; chebi:58349), C21H25N7O17P3, charge -3, SMILES NC(=O)C1=CC=C[N+]([C@@H]2O[C@H](COP(=O)([O-])OP(=O)([O-])OC[C@H]3O[C@@H](N4C=NC5=C4N=CN=C5N)[C@H](OP(=O)([O-])[O-])[C@@H]3O)[C@@H](O)[C@H]2O)=C1
- 4-Hydroxy-2,2'-bipyrrole-5-carbaldehyde (MNXM147386; chebi:182500), C9H8N2O2, charge 0, SMILES O=CC1=C(O)C=C(C2=CC=CN2)N1
- H(+) (MNXM1; mnx:PROTON), H, charge 1, SMILES [H+]
- NADPH (MNXM738702; chebi:57783), C21H26N7O17P3, charge -4, SMILES NC(=O)C1=CN([C@@H]2O[C@H](COP(=O)([O-])OP(=O)([O-])OC[C@H]3O[C@@H](N4C=NC5=C4N=CN=C5N)[C@H](OP(=O)([O-])[O-])[C@@H]3O)[C@@H](O)[C@H]2O)C=CC1

The same reaction in each source database:
- KEGG: 4-Hydroxy-2,2'-bipyrrole-5-methanol + NADP+ <=> 4-Hydroxy-2,2'-bipyrrole-5-carbaldehyde + NADPH + H+

Names: 4-hydroxy-2,2'-bipyrrole-5-methanal:NADP+ oxidoreductase

Source identifiers: KEGG R11668
MetaNetX MNXR163426
